Reaction: 5 H(+) + (+)-7-isojasmonate + CoA = (+)-7-Isojasmonic acid CoA + H2O
Mass and charge balanced.
Compounds:
- H(+) (MNXM1; mnx:PROTON), H, charge 1, SMILES [H+]
- (+)-7-isojasmonate (MNXM5997; chebi:136179), C12H17O3, charge -1, SMILES CC/C=C\C[C@@H]1C(=O)CC[C@@H]1CC(=O)[O-]
- CoA (MNXM727276; chebi:57287), C21H32N7O16P3S, charge -4, SMILES CC(C)(COP(=O)([O-])OP(=O)([O-])OC[C@H]1O[C@@H](N2C=NC3=C2N=CN=C3N)[C@H](O)[C@@H]1OP(=O)([O-])[O-])[C@@H](O)C(=O)NCCC(=O)NCCS
- (+)-7-Isojasmonic acid CoA (MNXM731086; keggC:C16339), C33H52N7O18P3S, charge 0, SMILES CC/C=C\C[C@@H]1C(=O)CC[C@@H]1CC(=O)SCCNC(=O)CCNC(=O)[C@H](O)C(C)(C)COP(=O)(O)OP(=O)(O)OC[C@H]1O[C@@H](N2C=NC3=C2N=CN=C3N)[C@H](O)[C@@H]1OP(=O)(O)O
- H2O (WATER; mnx:WATER), H2O, charge 0, SMILES [H]O[H]

The same reaction in each source database:
- KEGG: (+)-7-Isojasmonic acid CoA + H2O <=> CoA + (+)-7-Isojasmonic acid
- MetaCyc: (+)-7-epi-jasmonoyl-CoA + H2O => H+ + (+)-7-epi-jasmonate + coenzyme A
- ModelSEED: H2O + (+)-7-Isojasmonic acid CoA = CoA + H+ + (+)-7-Isojasmonic acid
- ModelSEED: H2O + jasmonoyl-CoA = CoA + H+ + (+)-7-Isojasmonic acid

Names: R07902; RXN-10708.c; RXN0A-10708; rxn1453_m; rxn1453_x; acyl-CoA hydrolase
EC numbers: 3.1.2.20 (acyl-CoA hydrolase); 3.2.1.-
Source identifiers: KEGG R07902, MetaCyc RXN-10708, ModelSEED rxn07692, ModelSEED rxn21073, ModelSEED rxn33262, ModelSEED rxn33276
MetaNetX MNXR111485
